Pathway figure: Signaling pathway of HGF and Met
Paper: Hepatocyte growth factor/Met gene transfer in cardiac stem cells—potential for cardiac repair. Rosalinda Madonna, et al. Basic Res Cardiol. ;105(4):443-452. PMC3652980, F2

Caption: Signaling pathway of HGF and Met. PI3-K phosphatidylinositol(PI)3-kinase, MEK MAPK (mitogen-activated protein kinase)/ERK (extracellular receptor kinase)-kinase, shc src homology-2 (SH2) and collagen homology; PKB Akt or protein kinase B; Grb growth factor receptor-bound protein
